Sgta (MGI:MGI:1098703)
Organism: Mus musculus
Type: Gene Ontology causal activity model

Annotated activities:
- Sgta has protein heterodimerization activity [PMID 12878599]
- Sgta has protein homodimerization activity [PMID 12878599]